Lipid Metabolism in an organism that the file does not name
Subsystem of OptFlux repository model iCY1106, a genome-scale metabolic model of an organism that the file does not name. It holds 4 reactions and 4 genes.

1. Phospholipid-translocating ATPase (MAL1318), EC 3.6.3.1
   adenosine 5'-triphosphate [mitochondrion] + H2O [mitochondrion] + phosphatidylethanolamine [mitochondrion] -> orthophosphate [mitochondrion] + adenosine 5'-diphosphate [mitochondrion] + phosphatidylethanolamine [cytoplasm]
   Genes: (MA-184-402) or (MA-270-227) or (MA-073-182) or (MA-320-71)

2. Phospholipid-translocating ATPase (MAL1319), EC 3.6.3.1
   adenosine 5'-triphosphate [mitochondrion] + H2O [mitochondrion] + phosphatidylserine [mitochondrion] -> orthophosphate [mitochondrion] + adenosine 5'-diphosphate [mitochondrion] + phosphatidylserine [cytoplasm]
   Genes: (MA-184-402) or (MA-270-227) or (MA-073-182) or (MA-320-71)

3. Phospholipid-translocating ATPase (MAL1320), EC 3.6.3.1
   adenosine 5'-triphosphate [mitochondrion] + H2O [mitochondrion] + phosphatidylglycerol [mitochondrion] -> orthophosphate [mitochondrion] + adenosine 5'-diphosphate [mitochondrion] + phosphatidylglycerol [cytoplasm]
   Genes: (MA-184-402) or (MA-270-227) or (MA-073-182) or (MA-320-71)

4. Phospholipid-translocating ATPase (MAL1321), EC 3.6.3.1
   adenosine 5'-triphosphate [mitochondrion] + H2O [mitochondrion] + phosphatidate [mitochondrion] -> orthophosphate [mitochondrion] + adenosine 5'-diphosphate [mitochondrion] + phosphatidate [cytoplasm]
   Genes: (MA-184-402) or (MA-270-227) or (MA-073-182) or (MA-320-71)

Genes: MA-184-402, MA-270-227, MA-073-182, MA-320-71